Organism: Mus musculus
Source: PhosphoSitePlus regulatory sites

Modified sites with a known effect (2):
- S359 phosphorylation: IHFWSSLsPVAPLSP | function: activity, induced; intracellular localization | process: transcription, altered; cell growth, altered | note: pro-B cell expansion | PMID 11042694; 18356083
- S365 phosphorylation: LSPVAPLsPARLQGP | function: activity, induced; intracellular localization | process: transcription, altered; cell growth, altered | note: pro-B cell expansion | PMID 11042694; 18356083

Protein: Elk3 (ETS transcription factor ELK3)
Protein type: DNA-binding; Transcription factor
UniProt: P41971
